Hedgehog signaling pathway
Cell Signaling Pathway Reporters in Adult Hematopoietic Stem Cells. Jolanda. J.D. de Roo, et al. Cells. 2020 Oct;9(10):2264. PMC7599984, F4

Hedgehog signaling pathway. Schematic representation of the Hedgehog signaling pathway. (Left side) Hedgehog signaling is inactive in the absence of Hedgehog ligand on the Patched (Ptch) receptor. Smoothened (SMO) is restrained from cell membrane anchoring. Suppressor of fused (SUFU) direct the proteasomal cleavage of transcription factors Gli1 and Gli3 to their repressor form; R-Gli2 and R-Gli3. These transcriptional repressors translocate to the nucleus to block target gene expression. (Right side) Hedgehog signaling is activated upon binding of either three of the N-terminal domains (HhN) of the Hedgehog ligands to the Hedgehog (Hh) receptor complex composed out of Ptch and co-receptor BOC/CDO. SMO fuses with the cell membrane and binds SUFU with the bound Gli2 transcription factor. Gli2 is released and undergoes proteasomal degradation to it activator A-Gli2 form which translocates to the nucleus to drive target gene expression. Gli1 is transcribed and reinforces the Hedgehog signaling as a transcriptional activator.

Automatic matches of the figure's words to Homo sapiens gene names (unchecked): SMO, SUFU, GLI2, BOC
